Organism: Homo sapiens
Type: enzyme
Location: Mitochondrion inner membrane; Multi-pass membrane protein
General function: Involved in transporter activity
Specific function: Catalyzes the transport of 2-oxoglutarate across the inner mitochondrial membrane in an electroneutral exchange for malate or other dicarboxylic acids, and plays an important role in several metabolic processes, including the malate-aspartate shuttle, the oxoglutarate/isocitrate shuttle, in gluconeogenesis from lactate, and in nitrogen metabolism.
Domains: Mito_carr (PF00153)

Pathways
Fructose-1,6-diphosphatase deficiency (SMP00562); Glycogen Storage Disease Type 1A (GSD1A) or Von Gierke Disease (SMP00374); Glycogenosis, Type IA. Von gierke disease (SMP00581); Glycogenosis, Type IB (SMP00573); Glycogenosis, Type IC (SMP00574); Glycolysis / Gluconeogenesis (map00010); Malate-Aspartate Shuttle (SMP00129); Phosphoenolpyruvate carboxykinase deficiency 1 (PEPCK1) (SMP00560); Transfer of Acetyl Groups into Mitochondria (SMP00466); Triosephosphate isomerase (SMP00563)

Associated metabolites
Oxoglutaric acid

Gene Ontology
Biological process: small molecule metabolic process; gluconeogenesis
Cellular component: mitochondrial inner membrane; integral to plasma membrane
Component: mitochondrial inner membrane; organelle inner membrane; organelle membrane; membrane; cell part
Function: binding; transporter activity
Molecular function: oxoglutarate:malate antiporter activity
Process: transmembrane transport; transport; establishment of localization

References
PMID 15489334, PMID 19608861, PMID 19413330, PMID 1457818

Protein: Mitochondrial 2-oxoglutarate/malate carrier protein (gene SLC25A11, UniProt Q02978, HMDBP01116, locus 17p13.3); also called OGCP, Solute carrier family 25 member 11